COL4A2: pathway-derived functional interactions
Reactome functional interaction network. Organism: Homo sapiens.

- COL4A2 acts on [activation] F12.
- COL4A2 acts on [catalysis, same complex] FYN.
- COL4A2 is acted on by [catalysis, same complex, shared input] PTK2, PTK2B.
- COL4A2 is acted on by [catalysis] CRTAP, P3H1, PPIB.
- COL4A2 is acted on by [expression control] CEBPB, GATA2, HEY1, JUN.
- COL4A2 is functionally linked, without direction, to [same complex, shared input] ACTB, ACTBL2, ACTG1, ACTN1, ACTN2, ACTN4, CAV1, COL4A1, COL4A3, COL4A4, COL4A5, COL4A6, DMBT1, FLNA, FLNB, IBSP, ITGA1, ITGA10, ITGA11, ITGA2, ITGA2B, ITGA3, ITGA4, ITGA5, ITGA6, ITGA7, ITGA8, ITGA9, ITGAD, ITGAE, ITGAL, ITGAM, ITGAV, ITGAX, ITGB1, ITGB2, ITGB3, ITGB4, ITGB5, ITGB6, ITGB7, ITGB8, ITGBL1, MSR1, NCAM1, PDGFA, PDGFB, PDNP1, SERPINH1, VCL.
- COL4A2 is functionally linked, without direction, to [same complex] FN1, LAMA1, LAMA2, LAMA3, LAMA4, LAMA5, LAMB1, LAMB2, LAMB3, LAMB4, LAMC1, LAMC2, LAMC3, NTN4.
- COL4A2 is functionally linked, without direction, to [shared input] LIMS1, PARVA, PARVB.